EC 2.7.2.1: acetate kinase (BRENDA) (part 3 of 4)
Reaction: ATP + acetate = ADP + acetyl phosphate

Ramos-Montanez, S.; Kazmierczak, K.M.; Hentchel, K.L.; Winkler, M.E. Instability of ackA (acetate kinase) mutations and their effects on acetyl phosphate and ATP amounts in Streptococcus pneumoniae D39 (2010), J. Bacteriol., 192, 6390-6400.
Organisms: Streptococcus pneumoniae
Function: malfunction (ackA mutants are unstable and rapidly accumulate suppressor mutations that inactivate suppressors SpxB or SpxR)
Names used: ackA

Thaker, T.M.; Tanabe, M.; Fowler, M.L.; Preininger, A.M.; Ingram-Smith, C.; Smith, K.S.; Iverson, T.M. Crystal structures of acetate kinases from the eukaryotic pathogens Entamoeba histolytica and Cryptococcus neoformans (2013), J. Struct. Biol., 181, 185-189.
Organisms: Cryptococcus neoformans, Entamoeba histolytica
Protein: J9W3A6 [Cryptococcus neoformans]; C4M1C3 [Entamoeba histolytica]
Crystal structure: crystallized at 1.9 A using the hanging drop vapor diffusion method. Each active site is located at an interdomain interface, and the acetate and phosphate binding pockets display sequence and structural conservation with their prokaryotic counterparts [Cryptococcus neoformans]; crystallized at 2.4 A using the hanging drop vapor diffusion method. Each active site is located at an interdomain interface, and the acetate and phosphate binding pockets display sequence and structural conservation with their prokaryotic counterparts [Entamoeba histolytica]
Cloning: expressed in Escherichia coli [Entamoeba histolytica, Cryptococcus neoformans]
Names used: ACK [Entamoeba histolytica, Cryptococcus neoformans]

Tonouchi, A.; Nishizaki, Y.; Tohyama, H.; Takeda, K. Cloning of a gene encoding acetate kinase from Methanosarcina mazei 2-P isolated from a Japanese paddy field soil (2002), Curr. Microbiol., 45, 390-393.
Organisms: Methanosarcina mazei, Methanosarcina mazei 2-P
Protein: ackA (P0CW04) [Methanosarcina mazei, Methanosarcina mazei 2-P]
Natural substrates and products: ATP + acetate -> ADP + acetyl phosphate (acetate kinase is a key enzymes of acetate metabolism of anaerobes) [Methanosarcina mazei, Methanosarcina mazei 2-P]
Substrates and products: ATP + acetate -> ADP + acetyl phosphate [Methanosarcina mazei, Methanosarcina mazei 2-P]
Function: physiological function (acetate kinase is a key enzyme of acetate metabolism of anaerobes) [Methanosarcina mazei]
Subunits: x * 45000, SDS-PAGE [Methanosarcina mazei]; x * 44500, calculated from sequence [Methanosarcina mazei]
Molecular weight: 44500 Da (x * 44500, calculated from sequence) [Methanosarcina mazei]; 45000 Da (x * 45000, SDS-PAGE) [Methanosarcina mazei]
Temperature optimum: 35 °C [Methanosarcina mazei]
Temperature range: 20-43 °C (20°C: 75% of maximal activity, 43°C: 45% of maximal activity) [Methanosarcina mazei]
pI: 5.7 (calculated from sequence) [Methanosarcina mazei]
Cloning: functionally expressed of the His6-tagged enzyme in Escherichia coli JM109 [Methanosarcina mazei]
Names used: ACK [Methanosarcina mazei]

Welte, C.; Kröninger, L.; Deppenmeier, U. Experimental evidence of an acetate transporter protein and characterization of acetate activation in aceticlastic methanogenesis of Methanosarcina mazei (2014), FEMS Microbiol. Lett., 359, 147-153.
Organisms: Methanosarcina mazei, Methanosarcina mazei DSM 3647
Protein: ackA (P0CW05) [Methanosarcina mazei, Methanosarcina mazei DSM 3647]
Natural substrates and products: ATP + acetate -> ADP + acetyl phosphate [Methanosarcina mazei, Methanosarcina mazei DSM 3647]
KM: 1-2 mM for acetate (pH 7.0, temperature not specified in the publication) [Methanosarcina mazei]
Specific activity: 7 µmol/min/mg (cell lysate, pH 7.0, temperature not specified in the publication) [Methanosarcina mazei]; 251 µmol/min/mg (isolated enzyme, pH 7.0, temperature not specified in the publication) [Methanosarcina mazei]
Function: physiological function (at a concentration of 2 mM acetate, the acetate kinase activity in cell extract of Methanosarcina mazei is not limiting the methane formation rate) [Methanosarcina mazei]
Cloning: expression in Escherichia coli [Methanosarcina mazei]
Names used: MM_0495 (locus name) [Methanosarcina mazei]

Buss, K.A.; Cooper, D.R.; Ingram-Smith, C.; Ferry, J.G.; Sanders, D.A.; Hasson, M.S. Urkinase: structure of acetate kinase, a member of the ASKHA superfamily of phosphotransferases (2001), J. Bacteriol., 183, 680-686.
Organisms: Methanosarcina thermophila
Protein: ackA (P38502)
Substrates and products: ATP + acetate -> ADP + acetyl phosphate
Crystal structure: three-dimensional structure of Methanosarcina thermophila acetate kinase bound to ADP
Names used: urkinase (amgiguous)

Aceti, D.J.; Ferry, J.G.; J. Biol. Chem. 263, 15444-15448 (1988) Purification and characterization of acetate kinase from acetate-grown Methanosarcina thermophila. Evidence for regulation of synthesis
Organisms: Methanosarcina thermophila, Methanosarcina thermophila TM-1
Protein: ackA (P38502) [Methanosarcina thermophila, Methanosarcina thermophila TM-1]
Natural substrates and products: ATP + acetate -> ADP + acetyl phosphate (the enzyme is proposed to function in the initial activation of acetate for conversion to methane and CO2) [Methanosarcina thermophila, Methanosarcina thermophila TM-1]
Substrates and products: ATP + acetate <=> ADP + acetyl phosphate (activity in the reverse direction is 2.6fold greater than in the forward direction (acetate kinase activity)) [Methanosarcina thermophila, Methanosarcina thermophila TM-1]; ATP + propionate -> ADP + propionyl phosphate (the enzyme phosphorylates propionate at 60% of the rate with acetate) [Methanosarcina thermophila]; CTP + acetate -> CDP + acetyl phosphate (activity with TP is 53% of the activity with ATP) [Methanosarcina thermophila]; GTP + acetate -> GDP + acetyl phosphate (activity with TP is 79% of the activity with ATP) [Methanosarcina thermophila, Methanosarcina thermophila TM-1]; ITP + acetate -> IDP + acetyl phosphate (activity with TP is 83% of the activity with ATP) [Methanosarcina thermophila, Methanosarcina thermophila TM-1]; the enzyme is unable to use formate [Methanosarcina thermophila, Methanosarcina thermophila TM-1]; TTP + acetate -> TDP + acetyl phosphate (activity with TP is 106% of the activity with ATP) [Methanosarcina thermophila]; UTP + acetate -> UDP + acetyl phosphate (activity with TP is 80% of the activity with ATP) [Methanosarcina thermophila]
Metals and ions: Ca2+ (the enzyme requires a divalent cations for activity (Mn2+, Mg2+ Co2+ or Ca2+). Cu2+, Ni2+, or Zn2+ resulted in no significanta activity) [Methanosarcina thermophila]; Co2+ (the enzyme requires a divalent cations for activity (Mn2+, Mg2+ Co2+ or Ca2+). Cu2+, Ni2+, or Zn2+ resulted in no significanta activity) [Methanosarcina thermophila]; Mg2+ (the enzyme requires a divalent cations for activity (Mn2+, Mg2+ Co2+ or Ca2+). Cu2+, Ni2+, or Zn2+ resulted in no significanta activity) [Methanosarcina thermophila]; Mn2+ (the enzyme requires a divalent cations for activity (Mn2+, Mg2+ Co2+ or Ca2+). The maximum rate is obtained with Mn2+) [Methanosarcina thermophila]
Inhibitors (-): KCl (activity linearly decreases from 100% (at 0 mM added KCl) to 71% at 500 mM added KCl) [Methanosarcina thermophila]
KM: 2.8 mM for ATP (37°C, pH is not specified in the publication) [Methanosarcina thermophila]; 22 mM for acetate (37°C, pH is not specified in the publication) [Methanosarcina thermophila]
Function: physiological function (the enzyme is proposed to function in the initial activation of acetate for conversion to methane and CO2) [Methanosarcina thermophila]
Source tissue: culture condition:acetate-grown cell [Methanosarcina thermophila]
Subunits: homodimer (2 * 53000, denaturing gel electrophoresis) [Methanosarcina thermophila]
Molecular weight: 53000 Da (2 * 53000, denaturing gel electrophoresis) [Methanosarcina thermophila]; 87000 Da (non-denaturing, gradient gel electrophoresis) [Methanosarcina thermophila]; 94000 Da (gel filtration) [Methanosarcina thermophila]
pH optimum: 7-7.4 (acetate kinase activity) [Methanosarcina thermophila]
pH range: 6-8.5 (pH 6.0: about 75% of maximal activity, pH 8.5: about 65% of maximal activity, acetate kinase activity) [Methanosarcina thermophila]
Temperature optimum: 37 °C (assay at) [Methanosarcina thermophila]
pI: 4.7 (isoelectric focusing) [Methanosarcina thermophila]
Thermal stability: 70 °C (stable for 15 min, rapidly inactivated at higher temperature) [Methanosarcina thermophila]
Stability: the enzyme is unaffected by repeated freezing and thawing [Methanosarcina thermophila]
Storage: frozen in liquid nitrogen, the enzyme is stable for at least months [Methanosarcina thermophila]
Oxidation stability: the enzyme is stable to oxygen [Methanosarcina thermophila]

Miles, R.D.; Gorrell, A.; Ferry, J.G. Evidence for a transition state analog, MgADP-aluminum fluoride-acetate, in acetate kinase from Methanosarcina thermophila (2002), J. Biol. Chem., 277, 22547-22552.
Organisms: Methanosarcina thermophila
Protein: ackA (P38502)
Substrates and products: ATP + acetate -> ADP + acetyl phosphate
Inhibitors (-): acetate (inhibition by preincubation with MgCl2, ADP, AlCl3, NaF, and acetate. When MgCl2, ADP, and acetate are omitted from the preincubation mixture, there is no detectable loss of activity; inhibition of acetate kinase by preincubation with MgCl2, ADP, AlCl3, NaF, and acetate (all of the components are necessary for maximum inhibition)); ADP (inhibition by preincubation with MgCl2, ADP, AlCl3, NaF, and acetate. When MgCl2, ADP, and acetate are omitted from the preincubation mixture, there is no detectable loss of activity; inhibition of acetate kinase by preincubation with MgCl2, ADP, AlCl3, NaF, and acetate (all of the components are necessary for maximum inhibition). The transition state analog, MgADP-aluminum fluoride-acetate, forms an abortive complex in the active site); AlCl3 (inhibition by preincubation with MgCl2, ADP, AlCl3, NaF, and acetate. When MgCl2, ADP, and acetate are omitted from the preincubation mixture, there is no detectable loss of activity; inhibition of acetate kinase by preincubation with MgCl2, ADP, AlCl3, NaF, and acetate (all of the components are necessary for maximum inhibition). The transition state analog, MgADP-aluminum fluoride-acetate, forms an abortive complex in the active site. Protection from inhibition by a non-hydrolyzable ATP analog or acetylphosphate. Preincubation of acetate kinase with MgCl2, AlCl3, NaF, acetate, and either IDP, UDP, or CDP in place of ADP results in almost complete inhibition of activity); ATP-gamma-S (non-hydrolyzable inhibitor); CDP (preincubation of acetate kinase with MgCl2, AlCl3, NaF, acetate, and either IDP, UDP, or CDP in place of ADP results in almost complete inhibition of activity); IDP (preincubation of acetate kinase with MgCl2, AlCl3, NaF, acetate, and either IDP, UDP, or CDP in place of ADP results in almost complete inhibition of activity); MgCl2 (inhibition by preincubation with MgCl2, ADP, AlCl3, NaF, and acetate. When MgCl2, ADP, and acetate are omitted from the preincubation mixture, there is no detectable loss of activity; inhibition of acetate kinase by preincubation with MgCl2, ADP, AlCl3, NaF, and acetate (all of the components are necessary for maximum inhibition). The transition state analog, MgADP-aluminum fluoride-acetate, forms an abortive complex in the active site. Preincubation of acetate kinase with MgCl2, AlCl3, NaF, acetate, and either IDP, UDP, or CDP in place of ADP results in almost complete inhibition of activity); preincubation with butyrate does not significantly inhibit the enzyme; NaF (inhibition by preincubation with MgCl2, ADP, AlCl3, NaF, and acetate. When MgCl2, ADP, and acetate are omitted from the preincubation mixture, there is no detectable loss of activity; inhibition of acetate kinase by preincubation with MgCl2, ADP, AlCl3, NaF, and acetate (all of the components are necessary for maximum inhibition). The transition state analog, MgADP-aluminum fluoride-acetate, forms an abortive complex in the active site. Preincubation of acetate kinase with MgCl2, AlCl3, NaF, acetate, and either IDP, UDP, or CDP in place of ADP results in almost complete inhibition of activity); propionate (preincubation with MgCl2, ADP, AlCl3, NaF, and propionate results in almost complete inhibition of activity); UDP (preincubation of acetate kinase with MgCl2, AlCl3, NaF, acetate, and either IDP, UDP, or CDP in place of ADP results in almost complete inhibition of activity)
Ki: 0.0184 mM for ADP (pH and temperature not specified in the publication); 0.95 mM for AlCl3 (pH and temperature not specified in the publication); 0.95 mM for MgCl2 (pH 5.5, temperature not specified in the publication); 2.9 mM for acetate (pH and temperature not specified in the publication); 2.9 mM for acetate (pH 5.5, temperature not specified in the publication); 3 mM for NaF (pH and temperature not specified in the publication); 3.4 mM for MgCl2 (pH and temperature not specified in the publication); 3.4 mM for AlCl3 (pH 5.5, temperature not specified in the publication); 18.4 mM for ADP (pH 5.5, temperature not specified in the publication)
pH optimum: 5.5 (assay at)
Cloning: recombinant acetate kinase with a 6-residue N-terminal histidine tag is heterologously produced in Escherichia coli BL21(DE3)

Ingram-Smith, C.; Wharton, J.; Reinholz, C.; Doucet, T.; Hesler, R.; Smith, K. The role of active site residues in ATP binding and catalysis in the Methanosarcina thermophila acetate kinase (2015), Life, 5, 861-871.
Organisms: Methanosarcina thermophila
Protein: ackA (P38502)
Substrates and products: ATP + acetate -> ADP + acetyl phosphate (the wild type enzyme shows broad NTP utilization, with greater than 50% activity with CTP, GTP, TTP, UTP, and ITP versus ATP); CTP + acetate -> CDP + acetyl phosphate (50% of the activity relative to that observed with ATP); GTP + acetate -> GDP + acetyl phosphate (85.2% of the activity relative to that observed with ATP); ITP + acetate -> IDP + acetyl phosphate (80% of the activity relative to that observed with ATP); TTP + acetate -> TDP + acetyl phosphate (64.5% of the activity relative to that observed with ATP); UTP + acetate -> UDP + acetyl phosphate (54.8% of the activity relative to that observed with ATP)
KM: 1.7 mM for ATP (37°C, pH 7.0-7.5, mutant enzyme G239A); 1.8 mM for ATP (37°C, pH 7.0-7.5, mutant enzyme G239S); 2.7 mM for UTP (37°C, pH 7.0-7.5, wild-type enzyme); 2.7 mM for TTP (37°C, pH 7.0-7.5, wild-type enzyme); 3.2 mM for CTP (37°C, pH 7.0-7.5, wild-type enzyme); 4 mM for ATP (37°C, pH 7.0-7.5, wild-type enzyme); 4.7 mM for ITP (37°C, pH 7.0-7.5, wild-type enzyme); 5.3 mM for GTP (37°C, pH 7.0-7.5, mutant enzyme G331A); 5.9 mM for ATP (37°C, pH 7.0-7.5, mutant enzyme N211A); 6.8 mM for ATP (37°C, pH 7.0-7.5, mutant enzyme N211S); 7.1 mM for ATP (37°C, pH 7.0-7.5, mutant enzyme N211T); 7.2 mM for GTP (37°C, pH 7.0-7.5, wild-type enzyme); 7.4 mM for GTP (37°C, pH 7.0-7.5, mutant enzyme G331Q); 10.1 mM for ITP (37°C, pH 7.0-7.5, mutant enzyme G331Q); 10.2 mM for ATP (37°C, pH 7.0-7.5, mutant enzyme G331A); 10.7 mM for ITP (37°C, pH 7.0-7.5, mutant enzyme G331A); 11.1 mM for CTP (37°C, pH 7.0-7.5, mutant enzyme G331Q); 11.2 mM for TTP (37°C, pH 7.0-7.5, mutant enzyme G331A); 12.1 mM for TTP (37°C, pH 7.0-7.5, mutant enzyme G331Q); 14.2 mM for UTP (37°C, pH 7.0-7.5, mutant enzyme G331Q); 14.3 mM for acetate (37°C, pH 7.0-7.5, wild-type enzyme); 15.7 mM for CTP (37°C, pH 7.0-7.5, mutant enzyme G331A); 18.4 mM for ATP (37°C, pH 7.0-7.5, mutant enzyme G331Q); 94 mM for acetate (37°C, pH 7.0-7.5, mutant enzyme G239S); 113 mM for acetate (37°C, pH 7.0-7.5, mutant enzyme G239A); 140 mM for acetate (37°C, pH 7.0-7.5, mutant enzyme N211S); 165 mM for acetate (37°C, pH 7.0-7.5, mutant enzyme N211A); 470 mM for acetate (37°C, pH 7.0-7.5, mutant enzyme N211T); 601 mM for acetate (37°C, pH 7.0-7.5, mutant enzyme G331A)
kcat: 2.1 s-1 for CTP (37°C, pH 7.0-7.5, mutant enzyme G331Q); 2.8 s-1 for UTP (37°C, pH 7.0-7.5, mutant enzyme G331Q); 2.8 s-1 for TTP (37°C, pH 7.0-7.5, mutant enzyme G331Q); 6.8 s-1 for ATP (37°C, pH 7.0-7.5, mutant enzyme G239S); 8.6 s-1 for GTP (37°C, pH 7.0-7.5, mutant enzyme G331Q); 11 s-1 for ITP (37°C, pH 7.0-7.5, mutant enzyme G331Q); 13 s-1 for ATP (37°C, pH 7.0-7.5, mutant enzyme N211S); 16 s-1 for ATP (37°C, pH 7.0-7.5, mutant enzyme G331Q); 17 s-1 for CTP (37°C, pH 7.0-7.5, mutant enzyme G331A); 20 s-1 for TTP (37°C, pH 7.0-7.5, mutant enzyme G331A); 32 s-1 for ATP (37°C, pH 7.0-7.5, mutant enzyme N211T); 43 s-1 for UTP (37°C, pH 7.0-7.5, mutant enzyme G331A); 67 s-1 for GTP (37°C, pH 7.0-7.5, mutant enzyme G331A); 77 s-1 for ATP (37°C, pH 7.0-7.5, mutant enzyme G239A); 84 s-1 for ITP (37°C, pH 7.0-7.5, mutant enzyme G331A); 88 s-1 for ATP (37°C, pH 7.0-7.5, mutant enzyme G331A); 374 s-1 for ATP (37°C, pH 7.0-7.5, mutant enzyme N211A); 415 s-1 for UTP (37°C, pH 7.0-7.5, wild-type enzyme); 460 s-1 for CTP (37°C, pH 7.0-7.5, wild-type enzyme); 540 s-1 for TTP (37°C, pH 7.0-7.5, wild-type enzyme); 571 s-1 for GTP (37°C, pH 7.0-7.5, wild-type enzyme); 715 s-1 for ATP (37°C, pH 7.0-7.5, wild-type enzyme); 742 s-1 for ITP (37°C, pH 7.0-7.5, wild-type enzyme)
kcat/KM: 0.2 mM-1 s-1 for CTP (37°C, pH 7.0-7.5, mutant enzyme G331Q); 0.2 mM-1 s-1 for UTP (37°C, pH 7.0-7.5, mutant enzyme G331Q); 0.2 mM-1 s-1 for TTP (37°C, pH 7.0-7.5, mutant enzyme G331Q); 0.9 mM-1 s-1 for ATP (37°C, pH 7.0-7.5, mutant enzyme G331Q); 1 mM-1 s-1 for ITP (37°C, pH 7.0-7.5, mutant enzyme G331Q); 1.1 mM-1 s-1 for CTP (37°C, pH 7.0-7.5, mutant enzyme G331A); 1.2 mM-1 s-1 for GTP (37°C, pH 7.0-7.5, mutant enzyme G331Q); 1.8 mM-1 s-1 for TTP (37°C, pH 7.0-7.5, mutant enzyme G331A); 1.9 mM-1 s-1 for ATP (37°C, pH 7.0-7.5, mutant enzyme N211S); 3.9 mM-1 s-1 for ATP (37°C, pH 7.0-7.5, mutant enzyme G239S); 4.5 mM-1 s-1 for ATP (37°C, pH 7.0-7.5, mutant enzyme N211T); 7.8 mM-1 s-1 for ITP (37°C, pH 7.0-7.5, mutant enzyme G331A); 8.9 mM-1 s-1 for ATP (37°C, pH 7.0-7.5, mutant enzyme G331A); 12.6 mM-1 s-1 for GTP (37°C, pH 7.0-7.5, mutant enzyme G331A); 45.7 mM-1 s-1 for ATP (37°C, pH 7.0-7.5, mutant enzyme G239A); 63 mM-1 s-1 for ATP (37°C, pH 7.0-7.5, mutant enzyme N211A); 80 mM-1 s-1 for GTP (37°C, pH 7.0-7.5, wild-type enzyme); 148 mM-1 s-1 for CTP (37°C, pH 7.0-7.5, wild-type enzyme); 152 mM-1 s-1 for UTP (37°C, pH 7.0-7.5, wild-type enzyme); 158 mM-1 s-1 for ITP (37°C, pH 7.0-7.5, wild-type enzyme); 180 mM-1 s-1 for ATP (37°C, pH 7.0-7.5, wild-type enzyme); 202 mM-1 s-1 for TTP (37°C, pH 7.0-7.5, wild-type enzyme)
Variants: G239A (14.5fold reduced specific activity (with ATP as substrate). The wild type enzyme shows broad NTP utilization, with greater than 50% activity with CTP, GTP, TTP, UTP, and ITP versus ATP. The mutant enzyme shows a shift in NTP utilization. It displays substantially higher activity with TTP than with ATP, and activity (as a percentage of that observed with ATP) increased greatly with CTP as well. A weak increase in activity is observed with UTP. Activity with the purines GTP and ITP versus ATP decreases); G239S (192fold reduced specific activity (with ATP as substrate). The wild type enzyme shows broad NTP utilization, with greater than 50% activity with CTP, GTP, TTP, UTP, and ITP versus ATP. The mutant enzyme shows a shift in NTP utilization. It displays substantially higher activity with TTP than with ATP, and activity (as a percentage of that observed with ATP) increased greatly with CTP as well. A weak increase in activity is observed with UTP. Activity with the purines GTP and ITP versus ATP decreases); G331A (15.2fold reduced specific activity (with ATP as substrate). The wild type enzyme shows broad NTP utilization, with greater than 50% activity with CTP, GTP, TTP, UTP, and ITP versus ATP. Activity of mutant enzyme with the pyrimidine nucleotides CTP, TTP, and UTP is significantly reduced, with each displaying less than 12% activity versus ATP. Activity with GTP and ITP is also reduced, but to a much lesser extent); G331Q (118fold reduced specific activity. The wild type enzyme shows broad NTP utilization, with greater than 50% activity with CTP, GTP, TTP, UTP, and ITP versus ATP. Activity of mutant enzyme with the pyrimidine nucleotides CTP, TTP, and UTP is significantly reduced, with each displaying less than 12% activity versus ATP. Activity with GTP and ITP is also reduced, but to a much lesser extent); N211A (6fold reduced specific activity (with ATP as substrate). The percentage activity observed with CTP and ITP versus ATP is similar to that observed with the wild type enzyme. Activity with GTP and UTP decreases somewhat, and activity with TTP shows an increase); N211S (200fold reduced specific activity (with ATP as substrate). The percentage activity observed with CTP and ITP versus ATP is similar to that observed with the wild type enzyme. Activity with GTP and UTP decreases somewhat, and activity with TTP shows an increase); N211T (44fold reduced specific activity (with ATP as substrate). Mutant enzyme shows little change in percentage activity observed with CTP and ITP. Activity with TTP is greatly enhanced and nearly equal to that observed with ATP, whereas the reduction in activity with UTP is stronger than that observed with the N211A)
Temperature optimum: 37 °C (assay at); 65 °C
Cloning: expression in Escherichia coli
Names used: ACK

Rozova, O.N.; Khmelenina, V.N.; Gavletdinova, J.Z.; Mustakhimov, I.I.; Trotsenko, Y.A. Acetate kinase-an enzyme of the postulated phosphoketolase pathway in Methylomicrobium alcaliphilum 20Z (2015), Antonie van Leeuwenhoek, 108, 965-974.
Organisms: Methylotuvimicrobium alcaliphilum, Methylotuvimicrobium alcaliphilum 20Z
Protein: ackA (G4T0C7) (gene ack) [Methylotuvimicrobium alcaliphilum, Methylotuvimicrobium alcaliphilum 20Z]
Natural substrates and products: ATP + acetate <=> ADP + acetyl phosphate [Methylotuvimicrobium alcaliphilum, Methylotuvimicrobium alcaliphilum 20Z]
Substrates and products: ATP + acetate <=> ADP + acetyl phosphate (the enzyme is 20fold more active in the reaction of acetate synthesis compared to acetate phosphorylation and shows strong specificity to ATP/ADP The enzyme has a remarkably high catalytic efficiency for acetate and ATP formation) [Methylotuvimicrobium alcaliphilum, Methylotuvimicrobium alcaliphilum 20Z]
Cofactors: ADP (strong specificity to ATP/ADP) [Methylotuvimicrobium alcaliphilum]; ATP (strong specificity to ATP/ADP) [Methylotuvimicrobium alcaliphilum]; no activity with CTP, GTP, or UTP [Methylotuvimicrobium alcaliphilum]
Metals and ions: Co2+ (can partly substitute for Mn2+ or Mg2+) [Methylotuvimicrobium alcaliphilum]; Mg2+ (dependence on Mg2+ or Mn2+ ions, Km values is 0.28 mM) [Methylotuvimicrobium alcaliphilum]; Mn2+ (dependence on Mg2+ or Mn2+ ions, Km values is 0.47 mM) [Methylotuvimicrobium alcaliphilum]; no activity with Ba2+, Ca2+, Zn2+, or Cu2+ [Methylotuvimicrobium alcaliphilum]
KM: the dependence of the activity on acetate and acetyl phosphate concentrations obeys the Michaelis-Menten kinetics, whereas the dependence on ATP and ADP concentrations is sigmoidal [Methylotuvimicrobium alcaliphilum]; 0.11 mM for acetyl phosphate (pH 8.0, 30°C) [Methylotuvimicrobium alcaliphilum]; 1.28 mM for ADP (pH 8.0, 30°C) [Methylotuvimicrobium alcaliphilum]; 2.36 mM for ATP (pH 8.0, 30°C) [Methylotuvimicrobium alcaliphilum]; 5.6 mM for acetate (pH 8.0, 30°C) [Methylotuvimicrobium alcaliphilum]
kcat: 1.28 s-1 for ADP (pH 8.0, 30°C) [Methylotuvimicrobium alcaliphilum]; 2.36 s-1 for ATP (pH 8.0, 30°C) [Methylotuvimicrobium alcaliphilum]; 233 s-1 for acetate (pH 8.0, 30°C) [Methylotuvimicrobium alcaliphilum]; 3167 s-1 for acetyl phosphate (pH 8.0, 30°C) [Methylotuvimicrobium alcaliphilum]
Function: metabolism (the enzyme is involved in the postulated phosphoketolase pathway) [Methylotuvimicrobium alcaliphilum]
Subunits: homodimer (2 * 45000, recombinant His6-tagged enzyme, SDS-PAGE) [Methylotuvimicrobium alcaliphilum]
Molecular weight: 45000 Da [Methylotuvimicrobium alcaliphilum]; 80000 Da (recombinant His6-tagged enzyme, native PAGE) [Methylotuvimicrobium alcaliphilum]
pH optimum: 8-8.5 (recombinant enzyme) [Methylotuvimicrobium alcaliphilum]
pH range: 6-9.5 (activity range) [Methylotuvimicrobium alcaliphilum]
Temperature optimum: 70 °C (recombinant enzyme) [Methylotuvimicrobium alcaliphilum]
Temperature range: 25-80 °C (activity range, profile overview) [Methylotuvimicrobium alcaliphilum]
Thermal stability: 30-70 °C (purified recombinant enzyme, pH 8.0, 50-70% activity is retained after a 3 h exposure at 30-70°C) [Methylotuvimicrobium alcaliphilum]
Cloning: gene ack, DNA and amino acid sequence determination, RT-PCR analysis, transcriptional organization, phylogenetic analysis in Methylotrophic bacteria, recombinant expression of His6-tagged enzyme in Escherichia coli strain Rosetta (DE3) [Methylotuvimicrobium alcaliphilum]
Purification: recombinant His6-tagged enzyme from Escherichia coli strain Rosetta (DE3) by nickel affinity chromatography [Methylotuvimicrobium alcaliphilum]
Names used: ACK [Methylotuvimicrobium alcaliphilum]

Puri, P.; Goel, A.; Bochynska, A.; Poolman, B. Regulation of acetate kinase isozymes and its importance for mixed-acid fermentation in Lactococcus lactis (2014), J. Bacteriol., 196, 1386-1393.
Organisms: Lactococcus lactis, Lactococcus lactis MG1363
Protein: ackA2 (A2RNG4), ackA1 (A2RNG5) (ackA2 (A2RNG4): gene acka2; isozyme AckA2 encoded by gene acka2; ackA1 (A2RNG5): gene acka1; isozyme AckA1 encoded by gene acka1) [Lactococcus lactis, Lactococcus lactis MG1363]
Natural substrates and products: ATP + acetate <=> ADP + acetyl phosphate [Lactococcus lactis, Lactococcus lactis MG1363]
Cofactors: ADP [Lactococcus lactis]; ATP [Lactococcus lactis]
Metals and ions: K+ (the enzyme requires monovalent K+ and divalent Mn2+or Mg2+ cations) [Lactococcus lactis]; Mg2+ (the enzyme requires monovalent K+ and divalent Mn2+or Mg2+ cations) [Lactococcus lactis]; Mn2+ (the enzyme requires monovalent K+ and divalent Mn2+or Mg2+ cations) [Lactococcus lactis]
Inhibitors (-): ADP (competitive inhibition; competitive inhibition) [Lactococcus lactis]; D-fructose-1,6-bisphosphate (inhibits the activities of isozymes AckA1 and AckA2; inhibits the activities of isozymes AckA1 and AckA2) [Lactococcus lactis]; glyceraldehyde-3-phosphate (inhibits the activities of isozyme AckA1, but very poorly of isozyme AckA2; inhibits the activities of isozyme AckA1, but very poorly of isozyme AckA2) [Lactococcus lactis]; phospho-enol-pyruvate (PEP, a downstream intermediate of glycolysis, completely inhibits the activity of both enzymes at concentrations above 30 mM; PEP, a downstream intermediate of glycolysis, completely inhibits the activity of both enzymes at concentrations above 30 mM) [Lactococcus lactis]
Ki: 2.4 mM for ADP (pH 7.5, 30°C, recombinant His-tagged isozyme AckA1) [Lactococcus lactis]; 3.9 mM for ADP (pH 7.5, 30°C, recombinant His-tagged isozyme AckA2) [Lactococcus lactis]; 4 mM for glyceraldehyde-3-phosphate (pH 7.5, 30°C, recombinant His-tagged isozyme AckA1) [Lactococcus lactis]; 15 mM for phospho-enol-pyruvate (pH 7.5, 30°C, recombinant His-tagged isozyme AckA1) [Lactococcus lactis]; 17 mM for D-fructose-1,6-bisphosphate (pH 7.5, 30°C, recombinant His-tagged isozyme AckA1) [Lactococcus lactis]; 18 mM for phospho-enol-pyruvate (pH 7.5, 30°C, recombinant His-tagged isozyme AckA2) [Lactococcus lactis]; 43 mM for D-fructose-1,6-bisphosphate (pH 7.5, 30°C, recombinant His-tagged isozyme AckA2) [Lactococcus lactis]
KM: the turnover number of AckA1 is about an order of magnitude higher than that of AckA2 for the reaction in either direction. The Km values for acetyl phosphate, ATP, and ADP are similar for both isozymes. AckA2 has a higher affinity for acetate than does AckA1. Michaelis-Menten kinetics [Lactococcus lactis]; 0.07 mM for ATP (pH 7.5, 30°C, recombinant His-tagged isozyme AckA1) [Lactococcus lactis]; 0.07 mM for ATP (pH 7.5, 30°C, recombinant His-tagged isozyme AckA2) [Lactococcus lactis]; 0.47 mM for ADP (pH 7.5, 30°C, recombinant His-tagged isozyme AckA1) [Lactococcus lactis]; 0.54 mM for acetyl phosphate (pH 7.5, 30°C, recombinant His-tagged isozyme AckA1) [Lactococcus lactis]; 0.55 mM for acetyl phosphate (pH 7.5, 30°C, recombinant His-tagged isozyme AckA2) [Lactococcus lactis]; 0.74 mM for ADP (pH 7.5, 30°C, recombinant His-tagged isozyme AckA2) [Lactococcus lactis]; 4.9 mM for acetate (pH 7.5, 30°C, recombinant His-tagged isozyme AckA2) [Lactococcus lactis]; 20.54 mM for acetate (pH 7.5, 30°C, recombinant His-tagged isozyme AckA1) [Lactococcus lactis]
kcat: 80 s-1 for acetate (pH 7.5, 30°C, recombinant His-tagged isozyme AckA2) [Lactococcus lactis]; 93 s-1 for acetyl phosphate (pH 7.5, 30°C, recombinant His-tagged isozyme AckA2) [Lactococcus lactis]; 761 s-1 for acetate (pH 7.5, 30°C, recombinant His-tagged isozyme AckA1) [Lactococcus lactis]; 1105 s-1 for acetyl phosphate (pH 7.5, 30°C, recombinant His-tagged isozyme AckA1) [Lactococcus lactis]
Function: physiological function (acetate kinase converts acetyl phosphate to acetate along with the generation of ATP in the pathway for mixed-acid fermentation in Lactococcus lactis. The reverse reaction yields acetyl phosphate for assimilation purposes. AckA1 is an order of magnitude more active than AckA2 in both reaction directions, but AckA2 has the highest affinity for acetate. Allosteric regulation of isozymes AckA1 and AckA2 and the pool sizes of the glycolytic intermediates are consistent with a switch from homolactic to mixed-acid fermentation upon slowing of the growth rate) [Lactococcus lactis]; physiological function (acetate kinase converts acetyl phosphate to acetate along with the generation of ATP in the pathway for mixed-acid fermentation in Lactococcus lactis. The reverse reaction yields acetyl phosphate for assimilation purposes. AckA1 is an order of magnitude more active than AckA2 in both reaction directions, but AckA2 has the highest affinity for acetate. Isozyme AckA2 has an important role under acetate-limiting conditions despite the lower activity. Allosteric regulation of isozymes AckA1 and AckA2 and the pool sizes of the glycolytic intermediates are consistent with a switch from homolactic to mixed-acid fermentation upon slowing of the growth rate) [Lactococcus lactis]
pH optimum: 7.5 (assay at) [Lactococcus lactis]
Temperature optimum: 30 °C (assay at) [Lactococcus lactis]
Cloning: gene acka1, recombinant expression of His-tagged isozyme AckA1 in Escherichia coli strain MC1061 [Lactococcus lactis]; gene acka2, recombinant expression of His-tagged isozyme AckA2 in Escherichia coli strain MC1061 [Lactococcus lactis]
Purification: recombinant His-tagged isozyme AckA1 from Escherichia coli strain MC1061 by nickel affinity chromatography [Lactococcus lactis]; recombinant His-tagged isozyme AckA2 from Escherichia coli strain MC1061 by nickel affinity chromatography [Lactococcus lactis]
Names used: ACK [Lactococcus lactis]; AckA1 [Lactococcus lactis]; AckA2 [Lactococcus lactis]

Yoshioka, A.; Murata, K.; Kawai, S. Structural and mutational analysis of amino acid residues involved in ATP specificity of Escherichia coli acetate kinase (2014), J. Biosci. Bioeng., 118, 502-507.
Organisms: Escherichia coli
Protein: ackA (P0A6A3) (gene ackA)
Natural substrates and products: ATP + acetate <=> ADP + acetyl phosphate
Substrates and products: acetyl phosphate + hydroxylamine -> acetyl hydroxamate + phosphate; no activity with diphosphate
Cofactors: ADP; ATP; no activity with diphosphate as phosphoryl donor
Metals and ions: Mg2+ (required)
KM: Michaelis-Menten kinetics; 0.66 mM for ATP (pH 6.5, 30°C, recombinant mutant N213T/G332D/E336L/T385N); 0.67 mM for ATP (pH 6.5, 30°C, recombinant wild-type enzyme); 1.7 mM for ATP (pH 6.5, 30°C, recombinant mutant N213T); 3.5 mM for ATP (pH 6.5, 30°C, recombinant mutant G332D); 5.2 mM for ATP (pH 6.5, 30°C, recombinant mutant G333Q); 6.6 mM for ATP (pH 6.5, 30°C, recombinant mutant I334M); 30.7 mM for ATP (pH 6.5, 30°C, recombinant mutant N337E)
kcat: 0.34 s-1 for ATP (pH 6.5, 30°C, recombinant mutant N213T/G332D/E336L/T385N); 9.9 s-1 for ATP (pH 6.5, 30°C, recombinant mutant G332D); 10.5 s-1 for ATP (pH 6.5, 30°C, recombinant mutant I334M); 16.3 s-1 for ATP (pH 6.5, 30°C, recombinant mutant N213T); 41 s-1 for ATP (pH 6.5, 30°C, recombinant mutant G333Q); 395 s-1 for ATP (pH 6.5, 30°C, recombinant mutant N337E); 908 s-1 for ATP (pH 6.5, 30°C, recombinant wild-type enzyme)
Function: evolution (residue Asn337 of ATP-ecoAK is particularly significant for the specificity to ATP. The 5 residues are highly conserved in 2625 PPi-ehiAK homologsue implying that almost all organisms have ATP-dependent acetate kinase, EC 2.7.2.1, rather than diphosphate-dependent acetate kinase, EC 2.7.2.12); substrate-binding site structure and comparison with diphosphate-dependent acetate kinase, EC 2.7.2.12, overview
Variants: G332D (site-directed mutagenesis, the mutant shows increased Km for ATP and reduced ATP-dependent acetate kinase activity compared to the wild-type enzyme); G333Q (site-directed mutagenesis, the mutant shows increased Km for ATP and reduced ATP-dependent acetate kinase activity compared to the wild-type enzyme); I334M (site-directed mutagenesis, the mutant shows increased Km for ATP and reduced ATP-dependent acetate kinase activity compared to the wild-type enzyme); each of five candidate residue in Escherichia coli ATP-specific AK (ATP-ecoAK), which is unable to use diphosphate, is substituted with the respective diphosphate-ehiAK amino acid residue. Each variant ATP-ecoAK has an increased Km for ATP, indicating that the five residues are the determinants for the specificity to ATP in ATP-ecoAK; N213T (site-directed mutagenesis, the mutant shows increased Km for ATP and reduced ATP-dependent acetate kinase activity compared to the wild-type enzyme); N213T/G332D/E336L/T385N (site-directed mutagenesis, the mutant shows unaltered Km for ATP and highly reduced ATP-dependent acetate kinase activity compared to the wild-type enzyme); N337E (site-directed mutagenesis, the mutant shows increased Km for ATP and reduced ATP-dependent acetate kinase activity compared to the wild-type enzyme)
pH optimum: 6.5-7.5 (acetyl phosphate-forming reaction direction, assay at)
Temperature optimum: 30 °C (assay at)
Cloning: gene ackA, sequence comparisons, recombinant expression of wild-type and mutant enzymes in Escherichia coli strain DH5alpha
Purification: recombinant wild-type and mutant enzymes from Escherichia coli strain DH5alpha by ATP affinity chromatography
Names used: ackA; ATP-ecoAK; ATP-specific AK